Relations of Homo sapiens IFI16 in PhosphoSitePlus, through Pathway Commons

IFI16 has its phosphorylation controlled by CSNK2A1 [PMID 11115400].